MNXR103913: RE3448

Reaction: NADH (MNXM10) + H(+) (MNXM1) + 3-oxo-5(S),12(R)-dihydroxy-eicosa-8-trans-6,14-cis-trienoyl-CoA (MNXM728926) = 3(S),5(S),12(R)-trihydroxy-eicosa-8-trans-6,14-cis-trienoyl-CoA (MNXM730538) + NAD(+) (MNXM8)
Mass and charge balanced.

The same reaction in each source database:
- BiGG RE3448C (RE3448): H+ + Nicotinamide adenine dinucleotide - reduced + 3-oxo-5(S),12(R)-dihydroxy-eicosa-8-trans-6,14-cis-trienoyl-CoA = Nicotinamide adenine dinucleotide + 3(S),5(S),12(R)-trihydroxy-eicosa-8-trans-6,14-cis-trienoyl-CoA
- BiGG RE3448M (RE3448): H+ + Nicotinamide adenine dinucleotide - reduced + 3-oxo-5(S),12(R)-dihydroxy-eicosa-8-trans-6,14-cis-trienoyl-CoA = Nicotinamide adenine dinucleotide + 3(S),5(S),12(R)-trihydroxy-eicosa-8-trans-6,14-cis-trienoyl-CoA
- BiGG RE3448X (RE3448): H+ + Nicotinamide adenine dinucleotide - reduced + 3-oxo-5(S),12(R)-dihydroxy-eicosa-8-trans-6,14-cis-trienoyl-CoA = Nicotinamide adenine dinucleotide + 3(S),5(S),12(R)-trihydroxy-eicosa-8-trans-6,14-cis-trienoyl-CoA
